# Butamirate
KEGG drug group DG01088

[Members]
  D07594  Butamirate (INN)
  D03184  Butamirate citrate (USAN)

[Comment]
  ATC code: R05DB13
